ERG20 (SGD:S000003703)
Organism: Saccharomyces cerevisiae S288C
Type: Gene Ontology causal activity model

Annotated activities:
- ERG20 has (2E,6E)-farnesyl diphosphate synthase activity [PMID 2681213]
- ERG20 has dimethylallyltranstransferase activity [PMID 2681213]
- ERG20 acts in ergosterol biosynthetic process [PMID 1779710]
- ERG20 acts in isoprenoid biosynthetic process [PMID 2681213]
- ERG20 acts in trans, trans-farnesyl diphosphate biosynthetic process [PMID 2681213]
Other statements:
- ERG20 (located in cytoplasm) [PMID 19416104]
- ERG20 (located in endoplasmic reticulum) [PMID 19416104]